Type: chemical
Organism: Homo sapiens

Targets:
[this chemical] up-regulates STK3 (indirect). PMID 23493077
[this chemical] up-regulates STK3/4 (protein family) (indirect). PMID 23493077
[this chemical] up-regulates STK4 (indirect). PMID 23493077

Regulator: okadaic acid
Identifier: CHEBI:44658